1-(9Z-octadecenoyl)-sn-glycero-3-phosphate + octadecanoyl-CoA = 1-(9Z-octadecenoyl)-2-octadecanoyl-sn-glycero-3-phosphate + CoA
Rhea reaction RHEA:37147

Left side:
- 1-(9Z-octadecenoyl)-sn-glycero-3-phosphate [1-oleoyl-sn-glycero-3-phosphate(2−)]: CHEBI:74544; formula C21H39O7P, charge -2; SMILES CCCCCCCC/C=C\CCCCCCCC(=O)OC[C@@H](O)COP(=O)([O-])[O-]
- octadecanoyl-CoA [stearoyl-CoA(4−)]: CHEBI:57394; formula C39H66N7O17P3S, charge -4; SMILES CCCCCCCCCCCCCCCCCC(=O)SCCNC(=O)CCNC(=O)[C@H](O)C(C)(C)COP(=O)([O-])OP(=O)([O-])OC[C@H]1O[C@@H](n2cnc3c(N)ncnc32)[C@H](O)[C@@H]1OP(=O)([O-])[O-]
Right side:
- 1-(9Z-octadecenoyl)-2-octadecanoyl-sn-glycero-3-phosphate [1-oleoyl-2-stearoyl-sn-glycero-3-phosphate(2−)]: CHEBI:74552; formula C39H73O8P, charge -2; SMILES CCCCCCCC/C=C\CCCCCCCC(=O)OC[C@H](COP(=O)([O-])[O-])OC(=O)CCCCCCCCCCCCCCCCC
- CoA [coenzyme A(4−)]: CHEBI:57287; formula C21H32N7O16P3S, charge -4; SMILES CC(C)(COP(=O)([O-])OP(=O)([O-])OC[C@H]1O[C@@H](n2cnc3c(N)ncnc32)[C@H](O)[C@@H]1OP(=O)([O-])[O-])[C@@H](O)C(=O)NCCC(=O)NCCS
Reaction SMILES (left to right): CCCCCCCC/C=C\CCCCCCCC(=O)OC[C@@H](O)COP(=O)([O-])[O-].CCCCCCCCCCCCCCCCCC(=O)SCCNC(=O)CCNC(=O)[C@H](O)C(C)(C)COP(=O)([O-])OP(=O)([O-])OC[C@H]1O[C@@H](N2C=NC3=C2N=CN=C3N)[C@H](O)[C@@H]1OP(=O)([O-])[O-]>>CCCCCCCC/C=C\CCCCCCCC(=O)OC[C@H](COP(=O)([O-])[O-])OC(=O)CCCCCCCCCCCCCCCCC.CC(C)(COP(=O)([O-])OP(=O)([O-])OC[C@H]1O[C@@H](N2C=NC3=C2N=CN=C3N)[C@H](O)[C@@H]1OP(=O)([O-])[O-])[C@@H](O)C(=O)NCCC(=O)NCCS
Status: approved, chemically balanced.
Gene Ontology function: GO:0003841 1-acylglycerol-3-phosphate O-acyltransferase activity
Specific form of: a 1-acyl-sn-glycero-3-phosphate + octadecanoyl-CoA = a 1-acyl-2-octadecanoyl-sn-glycero-3-phosphate + CoA (RHEA:33319)

Enzymes curated in Swiss-Prot (24 proteins, 10 organisms):
- Homo sapiens (Human): GPAT3, Glycerol-3-phosphate acyltransferase 3 (Q53EU6; physiological direction left-to-right; experimental; PMID:19318427); LCLAT1, Lysocardiolipin acyltransferase 1 (Q6UWP7; physiological direction left-to-right; experimental; PMID:16620771); ABHD5, 1-acylglycerol-3-phosphate O-acyltransferase ABHD5 (Q8WTS1; physiological direction left-to-right; experimental; PMID:18606822); AGPAT1, 1-acyl-sn-glycerol-3-phosphate acyltransferase alpha (Q99943; physiological direction left-to-right; experimental; PMID:21873652, PMID:9461603); AGPAT3, 1-acyl-sn-glycerol-3-phosphate acyltransferase gamma (Q9NRZ7; physiological direction left-to-right; experimental; PMID:21173190); AGPAT5, 1-acyl-sn-glycerol-3-phosphate acyltransferase epsilon (Q9NUQ2; physiological direction left-to-right; experimental; PMID:21173190)
- Mus musculus (Mouse): Agpat1, 1-acyl-sn-glycerol-3-phosphate acyltransferase alpha (O35083; physiological direction left-to-right; by similarity); Lclat1, Lysocardiolipin acyltransferase 1 (Q3UN02; physiological direction left-to-right; by similarity); Gpat3, Glycerol-3-phosphate acyltransferase 3 (Q8C0N2; physiological direction left-to-right; by similarity); Agpat5, 1-acyl-sn-glycerol-3-phosphate acyltransferase epsilon (Q9D1E8; physiological direction left-to-right; by similarity); Agpat3, 1-acyl-sn-glycerol-3-phosphate acyltransferase gamma (Q9D517; physiological direction left-to-right; by similarity); Abhd5, 1-acylglycerol-3-phosphate O-acyltransferase ABHD5 (Q9DBL9; physiological direction left-to-right; experimental; PMID:19801371)
- Bos taurus (Bovine): AGPAT1, 1-acyl-sn-glycerol-3-phosphate acyltransferase alpha (Q95JH2; physiological direction left-to-right; by similarity)
- Danio rerio (Zebrafish) (Brachydanio rerio): gpat3, Glycerol-3-phosphate acyltransferase 3 (Q6DG38; physiological direction left-to-right; by similarity); lclat1, Lysocardiolipin acyltransferase 1 (Q6NYV8; physiological direction left-to-right; by similarity)
- Gallus gallus (Chicken): LCLAT1, Lysocardiolipin acyltransferase 1 (Q5F3X0; physiological direction left-to-right; by similarity); GPAT3, Glycerol-3-phosphate acyltransferase 3 (Q5ZLL8; physiological direction left-to-right; by similarity)
- Ovis aries (Sheep): AGPAT1, 1-acyl-sn-glycerol-3-phosphate acyltransferase alpha (Q95JH0; physiological direction left-to-right; by similarity)
- Pongo abelii (Sumatran orangutan) (Pongo pygmaeus abelii): AGPAT3, 1-acyl-sn-glycerol-3-phosphate acyltransferase gamma (Q5RA57; physiological direction left-to-right; by similarity); ABHD5, 1-acylglycerol-3-phosphate O-acyltransferase ABHD5 (Q5RBI4; physiological direction left-to-right; by similarity)
- Rattus norvegicus (Rat): Gpat3, Glycerol-3-phosphate acyltransferase 3 (Q4V8J4; physiological direction left-to-right; by similarity); Abhd5, 1-acylglycerol-3-phosphate O-acyltransferase ABHD5 (Q6QA69; physiological direction left-to-right; by similarity)
- Sus scrofa (Pig): ABHD5, 1-acylglycerol-3-phosphate O-acyltransferase ABHD5 (Q5EE05; physiological direction left-to-right; by similarity)
- Xenopus laevis (African clawed frog): gpat3, Glycerol-3-phosphate acyltransferase 3 (Q68F37; physiological direction left-to-right; by similarity)

Literature: PMID:21173190, PMID:21873652, PMID:16620771, PMID:19318427, PMID:19801371, PMID:9461603
